Organism: Rattus norvegicus
EC: 1.1.1.n11
Specific function: Catalyzes the NADPH-dependent reduction of succinic semialdehyde to gamma-hydroxybutyrate. May have an important role in producing the neuromodulator gamma-hydroxybutyrate (GHB). Has broad substrate specificity. Can reduce the dialdehyde protein-binding form of aflatoxin B1 (AFB1) to the non-binding AFB1 dialcohol. Acts as a 2-carboxybenzaldehyde reductase.
Domains: Aldo_ket_red (PF00248)

Associated metabolites:
Dialdehyde

Pathways:
Metabolism of xenobiotics by cytochrome P450 (map00980)

Gene Ontology:
Biological process: doxorubicin metabolic process; daunorubicin metabolic process
Cellular component: cytoplasm; nuclear envelope; Golgi apparatus; Golgi stack
Molecular function: aldo-keto reductase (NADP) activity; alditol:NADP+ 1-oxidoreductase activity; phenanthrene-9,10-epoxide hydrolase activity; D-threo-aldose 1-dehydrogenase activity

References:
PMID 15489334, PMID 12071861, PMID 12879023, PMID 22673903, PMID 10965890

Protein: Aflatoxin B1 aldehyde reductase member 2 (gene AKR7A2, UniProt Q8CG45, HMDBP13350); also called rAFAR2, Succinic semialdehyde reductase, SSA reductase